Pathway figure: Plausible radical pathway for the synthesis of imidazo[1,5-a]pyridines
Paper: Recent advances on the transition-metal-catalyzed synthesis of imidazopyridines: an updated coverage. Gagandeep Kour Reen, et al. Beilstein J Org Chem. 2019;15:1612-1704. PMC6664406, S14
